A drug

Properties
  Formula: C20H26O3
  Exact mass: 314.1882
  Mol weight: 314.42

Efficacy
  Menstruation disorder agent, Estrogen receptor agonist

Targets
  NR3A (ESR)

Pathways of the targets
  Estrogen signaling pathway (hsa04915)

Metabolism
  Enzyme: CYP3A4

Interactions
  Drug interaction

Class
  Hormonal agent
  DG01986  Estrogen
  DG01584  Estrogen receptor agonist
  Metabolizing enzyme substrate
  DG01633  CYP3A/CYP3A4 substrate
  DG02913  CYP3A4 substrate

The drug described above: Estradiol acetate (USAN)
KEGG drug D04061
Also called: Femring (TN)

Classification
  Anatomical Therapeutic Chemical (ATC) classification > G GENITO URINARY SYSTEM AND SEX HORMONES > G03 SEX HORMONES AND MODULATORS OF THE GENITAL SYSTEM > G03C ESTROGENS > G03CA Natural and semisynthetic estrogens, plain > G03CA03 Estradiol
  USP drug classification > Hormonal Agents, Stimulant/Replacement/Modifying (Sex Hormones/Modifiers) > Estrogens > Estradiol
  Drug groups > Hormonal agent > DG01986  Estrogen > DG00462  Estradiol
  Drug groups > Hormonal agent > DG01584  Estrogen receptor agonist > DG00462  Estradiol
  Drug groups > Metabolizing enzyme substrate > DG01633  CYP3A/CYP3A4 substrate > DG02913  CYP3A4 substrate > DG00462  Estradiol
  Drug classes > Endocrine and hormonal agent > DG01986  Estrogen
  Drug classes > Endocrine and hormonal agent > DG01584  Estrogen receptor agonist
  Target-based classification of drugs > Nuclear receptors > Estrogen like receptors > Estrogen receptor > NR3A (ESR)
  Drug metabolizing enzymes and transporters [br08309.html] > Drug metabolizing enzymes

Comment
  Estrogen
  Estrogen replacement therapy
  ATC code: G03CA03
  Chemical structure group: DG00462
  Product (DG00462): D00105<JP/US> D01413<JP/US> D04061<US> D04063<US> D07918<US>

Cross-references
  CAS: 4245-41-4
  PubChem: 47206019
  LigandBox: D04061
